Curcumin (part 4 of 6)
Rattus norvegicus, Comparative Toxicogenomics Database, MeSH D003474

- Curcumin promotes the reaction [Thyroxine results in decreased activity of SOD1 protein] (PMID 19914224)
- Curcumin inhibits the reaction [[Lipopolysaccharides co-treated with Tobacco Smoke Pollution] results in decreased activity of SOD2 protein] (PMID 28951138)
- Curcumin inhibits the reaction [Thyroxine results in decreased activity of SOD2 protein] (PMID 19914224)
- Curcumin promotes the reaction [Thyroxine results in increased expression of SOD2 protein] (PMID 19914224)
- [Vitamin E co-treated with Curcumin] inhibits the reaction [Thyroxine results in decreased expression of SOD2 mRNA] (PMID 19914224)
- Curcumin inhibits the reaction [Cadmium Chloride results in increased export of SPP1 protein] (PMID 29421648)
- Curcumin analog inhibits the reaction [Copper Sulfate results in increased expression of STAT3 protein] (PMID 30431687)
- Curcumin inhibits the reaction [bisphenol A results in increased expression of STAT3 mRNA] (PMID 25963729)
- Curcumin inhibits the reaction [Copper Sulfate results in increased expression of STAT3 protein] (PMID 30431687)
- Curcumin inhibits the reaction [sodium arsenite results in increased expression of SYNGAP1 protein] (PMID 29723552)
- [Curcumin co-treated with Potassium Dichromate] results in increased expression of TFAM protein (PMID 32980475)
- Curcumin inhibits the reaction [Carbon Tetrachloride results in decreased expression of TFRC protein] (PMID 18340409)
- Curcumin inhibits the reaction [Tobacco Smoke Pollution results in increased expression of TFRC protein] (PMID 34787501)
- [Arsenic Trioxide co-treated with Curcumin] inhibits the reaction [Cisplatin results in increased expression of TGFB1 mRNA] (PMID 31612257)
- bisphenol A diglycidyl ether inhibits the reaction [Curcumin inhibits the reaction [Lipopolysaccharides results in increased expression of TGFB1 protein]] (PMID 29480285)
- Curcumin analog inhibits the reaction [Glucose results in increased expression of TGFB1 mRNA] (PMID 28700904)
- Curcumin inhibits the reaction [Bleomycin results in increased expression of TGFB1 mRNA] (PMID 17434272)
- Curcumin inhibits the reaction [Bleomycin results in increased expression of TGFB1 protein] (PMID 17434272)
- Curcumin inhibits the reaction [Carbon Tetrachloride results in increased expression of TGFB1 protein] (PMID 18006644)
- Curcumin inhibits the reaction [Cisplatin results in increased expression of TGFB1 mRNA] (PMID 31612257)
- Curcumin inhibits the reaction [Glucose results in increased expression of TGFB1 mRNA] (PMID 28700904)
- Curcumin inhibits the reaction [Lipopolysaccharides results in increased expression of TGFB1 protein] (PMID 29480285)
- Curcumin inhibits the reaction [Thioacetamide results in increased expression of TGFB1 protein] (PMID 24704557, 32718261)
- pomegranate fruit rind promotes the reaction [Curcumin inhibits the reaction [Thioacetamide results in increased expression of TGFB1 protein]] (PMID 32718261)
- [Zinc binds to Curcumin] which affects the expression of TGFB1 mRNA (PMID 19589337)
- 2-chloro-5-nitrobenzanilide inhibits the reaction [Curcumin results in decreased expression of TGFBR1 protein] (PMID 17531121)
- Buthionine Sulfoximine inhibits the reaction [Curcumin results in decreased expression of TGFBR1 mRNA] (PMID 17602960)
- Buthionine Sulfoximine inhibits the reaction [Curcumin results in decreased expression of TGFBR1 protein] (PMID 17602960)
- Buthionine Sulfoximine inhibits the reaction [Curcumin results in decreased expression of TGFBR2 mRNA] (PMID 17602960)
- Buthionine Sulfoximine inhibits the reaction [Curcumin results in decreased expression of TGFBR2 protein] (PMID 17602960)
- [Curcumin co-treated with Chitosan analog] inhibits the reaction [Arsenic results in decreased expression of TH protein] (PMID 22704994)
- Curcumin inhibits the reaction [sodium arsenite results in decreased expression of TH protein] (PMID 19631675, 27966075)
- Curcumin inhibits the reaction [Cadmium Chloride results in increased export of TIMP1 protein] (PMID 29421648)
- Curcumin inhibits the reaction [Indomethacin results in increased expression of TIMP2 protein] (PMID 16934674)
- Curcumin inhibits the reaction [Carbon Tetrachloride results in increased expression of TLR2 mRNA] (PMID 22683883)
- Curcumin inhibits the reaction [Carbon Tetrachloride results in increased expression of TLR2 protein] (PMID 22683883)
- Curcumin inhibits the reaction [[boldenone undecylenate results in increased abundance of boldenone] which results in increased expression of TLR4 protein] (PMID 34719837)
- Curcumin inhibits the reaction [Carbon Tetrachloride results in increased expression of TLR4 mRNA] (PMID 22683883)
- Curcumin inhibits the reaction [Carbon Tetrachloride results in increased expression of TLR4 protein] (PMID 22683883)
- Curcumin inhibits the reaction [Trinitrobenzenesulfonic Acid results in increased expression of TLR4 protein] (PMID 19002562)
- bisphenol A diglycidyl ether inhibits the reaction [Curcumin inhibits the reaction [Lipopolysaccharides results in increased expression of TNF protein]] (PMID 29480285)
- Curcumin affects the reaction [Lipopolysaccharides affects the expression of TNF protein] (PMID 35549587)
- Curcumin analog inhibits the reaction [Glucose results in increased expression of TNF mRNA] (PMID 28700904)
- Curcumin analog inhibits the reaction [Monocrotaline results in increased expression of TNF protein] (PMID 31407471)
- Curcumin inhibits the reaction [Acetaminophen results in increased expression of TNF mRNA] (PMID 33350580)
- Curcumin inhibits the reaction [[boldenone undecylenate results in increased abundance of boldenone] which results in increased expression of TNF mRNA] (PMID 34719837)
- Curcumin inhibits the reaction [Carbon Tetrachloride results in increased expression of TNF mRNA] (PMID 17383825, 22683883)
- Curcumin inhibits the reaction [Carbon Tetrachloride results in increased expression of TNF protein] (PMID 17383825, 18006644)
- Curcumin inhibits the reaction [Colistin results in increased expression of TNF protein] (PMID 30138604)
- Curcumin inhibits the reaction [[Copper Sulfate results in increased abundance of Copper] which results in increased expression of TNF protein] (PMID 34577062)
- Curcumin inhibits the reaction [Cyclophosphamide results in increased expression of TNF protein] (PMID 19413659, 37955270)
- Curcumin inhibits the reaction [decamethrin results in increased expression of TNF protein] (PMID 31454128)
- Curcumin inhibits the reaction [Doxorubicin results in increased expression of TNF protein] (PMID 29315967)
- Curcumin inhibits the reaction [Ethanol results in increased expression of TNF mRNA] (PMID 17887948)
- Curcumin inhibits the reaction [fenpropathrin results in increased expression of TNF protein] (PMID 38369055)
- Curcumin inhibits the reaction [Freund's Adjuvant results in increased secretion of TNF protein] (PMID 38056805)
- Curcumin inhibits the reaction [Fructose results in increased expression of TNF protein] (PMID 26713546)
- Curcumin inhibits the reaction [Glucose results in increased expression of TNF mRNA] (PMID 28700904)
- Curcumin inhibits the reaction [[Lipopolysaccharides co-treated with Tobacco Smoke Pollution] results in increased expression of TNF protein] (PMID 28951138)
- Curcumin inhibits the reaction [Lipopolysaccharides results in increased expression of and results in increased secretion of TNF protein] (PMID 18368483)
- Curcumin inhibits the reaction [Lipopolysaccharides results in increased expression of TNF mRNA] (PMID 18368483, 18838107)
- Curcumin inhibits the reaction [Lipopolysaccharides results in increased expression of TNF protein] (PMID 18838107, 29480285)
- Curcumin inhibits the reaction [sodium arsenite results in increased expression of TNF protein] (PMID 31199764)
- Curcumin inhibits the reaction [Streptozocin results in decreased expression of TNF protein] (PMID 25541178)
- Curcumin inhibits the reaction [Streptozocin results in increased expression of TNF protein] (PMID 24760747)
- Curcumin inhibits the reaction [Thioacetamide results in increased expression of TNF protein] (PMID 32718261)
- Curcumin inhibits the reaction [Tobacco Smoke Pollution results in increased expression of TNF protein] (PMID 34787501)
- Curcumin inhibits the reaction [Trinitrobenzenesulfonic Acid results in increased expression of TNF mRNA] (PMID 16782535, 16867261)
- Curcumin inhibits the reaction [Trinitrobenzenesulfonic Acid results in increased expression of TNF protein] (PMID 17276891)
- pomegranate fruit rind promotes the reaction [Curcumin inhibits the reaction [Thioacetamide results in increased expression of TNF protein]] (PMID 32718261)
- [Sitagliptin Phosphate co-treated with Curcumin] inhibits the reaction [decamethrin results in increased expression of TNF protein] (PMID 31454128)
- [Zinc binds to Curcumin] inhibits the reaction [Ethanol results in increased expression of TNF mRNA] (PMID 22465177)
- Curcumin inhibits the reaction [Doxorubicin results in increased expression of TNFRSF12A mRNA] (PMID 34047412)
- Curcumin inhibits the reaction [Doxorubicin results in increased expression of TNFSF12 protein] (PMID 34047412)
- Curcumin inhibits the reaction [Doxorubicin results in increased expression of TNNI3 protein] (PMID 29315967)
- Curcumin inhibits the reaction [[Copper Sulfate results in increased abundance of Copper] which results in increased expression of TP53 mRNA] (PMID 34577062)
- Curcumin inhibits the reaction [Cyclophosphamide results in increased mutagenesis of TP53 exon] (PMID 19227835)
- Curcumin inhibits the reaction [Doxorubicin results in increased expression of TP53 protein] (PMID 34047412)
- Curcumin inhibits the reaction [fenpropathrin results in increased expression of TP53 mRNA] (PMID 38369055)
- Curcumin results in decreased expression of and results in decreased acetylation of TP53 protein (PMID 26612707)
- [Curcumin co-treated with Chitosan analog] inhibits the reaction [Arsenic results in decreased expression of TPH1 protein] (PMID 22704994)
- Curcumin inhibits the reaction [[boldenone undecylenate results in increased abundance of boldenone] which results in increased expression of TRAF6 mRNA] (PMID 34719837)
- Curcumin inhibits the reaction [bisphenol A results in decreased expression of TUBB3 mRNA] (PMID 25963729)
- Curcumin promotes the reaction [Aflatoxin B1 results in increased activity of UGT1A1 protein] (PMID 20015472)
- Curcumin analog inhibits the reaction [Copper Sulfate results in increased expression of VCAM1 protein] (PMID 30431687)
- Curcumin analog inhibits the reaction [Glucose results in increased expression of VCAM1 mRNA] (PMID 28700904)
- Curcumin inhibits the reaction [Copper Sulfate results in increased expression of VCAM1 protein] (PMID 30431687)
- Curcumin inhibits the reaction [Glucose results in increased expression of VCAM1 mRNA] (PMID 28700904)
- Curcumin inhibits the reaction [Carbon Tetrachloride results in increased expression of VEGFA mRNA] (PMID 23845850)
- Curcumin inhibits the reaction [Diethylnitrosamine results in increased expression of VEGFA mRNA] (PMID 37858842)
- Curcumin inhibits the reaction [Streptozocin results in increased expression of VEGFA mRNA] (PMID 17662242)
- Curcumin inhibits the reaction [Streptozocin results in increased expression of VEGFA protein] (PMID 17662242)
- Curcumin inhibits the reaction [fenpropathrin results in increased expression of VIM protein] (PMID 38369055)
- Curcumin inhibits the reaction [Gentamicins results in increased expression of VIM mRNA] (PMID 38056816)
- Curcumin inhibits the reaction [Carbon Tetrachloride results in increased expression of VWF mRNA] (PMID 23845850)
- Curcumin inhibits the reaction [Carbon Tetrachloride results in increased expression of VWF protein] (PMID 23845850)
- Curcumin inhibits the reaction [bisphenol A results in increased expression of WIF1 protein] (PMID 25963729)
- Curcumin inhibits the reaction [bisphenol A results in decreased expression of WNT1 mRNA] (PMID 25963729)
- Curcumin inhibits the reaction [bisphenol A results in decreased expression of WNT3 mRNA] (PMID 25963729)
- Curcumin inhibits the reaction [bisphenol A results in decreased expression of WNT3 protein] (PMID 25963729)
- Curcumin inhibits the reaction [Indomethacin results in increased activity of XDH protein] (PMID 17351913)
- Curcumin inhibits the reaction [Diethylnitrosamine results in increased expression of XIAP mRNA] (PMID 37858842)

Effects on cell and tissue processes:
- Curcumin inhibits the reaction [sodium arsenite results in decreased 3-beta-hydroxy-delta5-steroid dehydrogenase activity], in Ovary (PMID 31199764)
- Curcumin inhibits the reaction [Diethylhexyl Phthalate results in decreased acid phosphatase activity], in Testis (PMID 26361869)
- Curcumin analog inhibits the reaction [Glucose results in increased activation of protein kinase B activity], in Myocytes, Cardiac, Cell Line (PMID 28700904)
- Curcumin analog inhibits the reaction [Glucose results in increased activation of protein kinase B activity], in Kidney, Cell Line (PMID 28700904)
- Curcumin inhibits the reaction [Glucose results in increased activation of protein kinase B activity], in Myocytes, Cardiac, Cell Line (PMID 28700904)
- Curcumin inhibits the reaction [sodium arsenite results in decreased activation of protein kinase B activity], in Hippocampus, Neurons (PMID 29723552)
- Curcumin inhibits the reaction [Acetaminophen results in decreased alkaline phosphatase activity], in Liver (PMID 20804811)
- Curcumin inhibits the reaction [Acetaminophen results in increased alkaline phosphatase activity], in Plasma (PMID 20804811)
- Curcumin inhibits the reaction [Diethylhexyl Phthalate results in decreased alkaline phosphatase activity], in Testis (PMID 26361869)
- Curcumin inhibits the reaction [Tartrazine results in increased alkaline phosphatase activity], in Serum (PMID 28239801)
- Curcumin inhibits the reaction [Thioacetamide results in increased alkaline phosphatase activity], in Serum (PMID 32718261)
- pomegranate fruit rind promotes the reaction [Curcumin inhibits the reaction [Thioacetamide results in increased alkaline phosphatase activity]], in Serum (PMID 32718261)
- Curcumin inhibits the reaction [sodium arsenite results in increased anatomical structure regression], in Ovarian Follicle (PMID 31199764)
- Curcumin results in increased antioxidant activity, in Liver (PMID 27788666)
- Curcumin inhibits the reaction [sodium arsenite affects antral ovarian follicle growth], in Ovary (PMID 31199764)
- Curcumin inhibits the reaction [aristolochic acid I results in increased apoptotic mitochondrial changes], in Kidney (PMID 36037877)
- CD40 protein affects the reaction [Curcumin inhibits the reaction [Lipopolysaccharides results in increased apoptotic process]], in Myocytes, Cardiac, Cell Line (PMID 35549587)
- Curcumin inhibits the reaction [[Cadmium Chloride results in increased abundance of Cadmium] which results in increased apoptotic process], in Testis, Germ Cells (PMID 38841432)
- Curcumin inhibits the reaction [Cadmium Chloride results in increased apoptotic process], in Kidney Cortex (PMID 29421648)
- Curcumin inhibits the reaction [Cyclosporine results in increased apoptotic process], in Testis (PMID 32569592)
- Curcumin inhibits the reaction [Lipopolysaccharides results in increased apoptotic process], in Myocytes, Cardiac, Cell Line (PMID 35549587)
- Curcumin inhibits the reaction [Streptozocin results in increased apoptotic process], in Pancreas (PMID 25541178)
- Curcumin inhibits the reaction [Streptozocin results in increased apoptotic process], in Pancreas, Cells, Cultured (PMID 25541178)
- Curcumin inhibits the reaction [Tetracaine results in increased apoptotic process], in PC12 Cells (PMID 11981161)
- ICAM1 protein affects the reaction [Curcumin inhibits the reaction [Lipopolysaccharides results in increased apoptotic process]], in Myocytes, Cardiac, Cell Line (PMID 35549587)
- Curcumin inhibits the reaction [nonylphenol results in decreased bone development], in Fetus (PMID 34219512)
- Curcumin inhibits the reaction [Acetaminophen affects calcium ion homeostasis], in Liver (PMID 33350580)
- Curcumin inhibits the reaction [[[Cadmium Chloride results in increased abundance of Cadmium] which results in decreased catalase activity] which results in decreased activity of CAT protein], in Testis (PMID 38841432)
- Curcumin results in decreased cell chemotaxis, in Pituitary Gland, Cell Line, Tumor (PMID 38764151)
- MIR206 affects the reaction [Curcumin results in decreased cell chemotaxis], in Pituitary Gland, Cell Line, Tumor (PMID 38764151)
- Curcumin affects the reaction [APP protein modified form results in decreased cell growth], in PC12 Cells (PMID 30946834)
- Curcumin analog affects the reaction [APP protein modified form results in decreased cell growth], in PC12 Cells (PMID 30946834)
- Curcumin inhibits the reaction [bisphenol A results in decreased cell population proliferation], in Neural Stem Cells, Cells, Cultured (PMID 25963729)
- Curcumin inhibits the reaction [bisphenol A results in decreased cell population proliferation], in Hippocampus, Neural Stem Cells (PMID 25963729)
- Curcumin inhibits the reaction [Streptozocin results in decreased cell population proliferation], in Pancreas, Islets of Langerhans (PMID 25541178)
- Curcumin results in decreased cell population proliferation, in Kidney Glomerulus, Epithelial Cells, Cells, Cultured (PMID 12812915)
- Curcumin results in decreased cell population proliferation, in Pituitary Gland, Cell Line, Tumor (PMID 38764151)
- Curcumin results in increased cell population proliferation, in Neural Stem Cells, Cells, Cultured (PMID 25963729)
- DKK1 protein inhibits the reaction [Curcumin inhibits the reaction [bisphenol A results in decreased cell population proliferation]], in Neural Stem Cells, Cells, Cultured (PMID 25963729)
- Lithium Chloride promotes the reaction [Curcumin inhibits the reaction [bisphenol A results in decreased cell population proliferation]], in Neural Stem Cells, Cells, Cultured (PMID 25963729)
- MIR206 affects the reaction [Curcumin results in decreased cell population proliferation], in Pituitary Gland, Cell Line, Tumor (PMID 38764151)
- CD40 protein affects the reaction [Curcumin inhibits the reaction [Lipopolysaccharides results in decreased cellular metabolic process]], in Myocytes, Cardiac, Cell Line (PMID 35549587)
- Curcumin inhibits the reaction [Lipopolysaccharides results in decreased cellular metabolic process], in Myocytes, Cardiac, Cell Line (PMID 35549587)
- Curcumin results in decreased cellular metabolic process, in Pituitary Gland, Cell Line, Tumor (PMID 38764151)
- MIR206 affects the reaction [Curcumin results in decreased cellular metabolic process], in Pituitary Gland, Cell Line, Tumor (PMID 38764151)
- Curcumin analog inhibits the reaction [Copper Sulfate results in decreased cellular nitric oxide homeostasis], in Kidney (PMID 30431687)
- Curcumin analog inhibits the reaction [[Copper Sulfate results in decreased cellular nitric oxide homeostasis] which results in increased abundance of Nitric Oxide], in Kidney (PMID 30431687)
- Curcumin inhibits the reaction [Copper Sulfate results in decreased cellular nitric oxide homeostasis], in Kidney (PMID 30431687)
- Curcumin inhibits the reaction [[Copper Sulfate results in decreased cellular nitric oxide homeostasis] which results in increased abundance of Nitric Oxide], in Kidney (PMID 30431687)
- [Curcumin analog co-treated with Hydrogels] inhibits the reaction [Aflatoxin B1 results in increased cellular response to DNA damage stimulus], in Liver (PMID 27288928)
- [Curcumin analog co-treated with Hydrogels] inhibits the reaction [Aflatoxin B1 results in increased cellular response to DNA damage stimulus], in Bone Marrow (PMID 27288928)
- [Curcumin analog co-treated with Hydrogels] inhibits the reaction [Aflatoxin B1 results in increased cellular response to DNA damage stimulus], in Spleen (PMID 27288928)
- Curcumin inhibits the reaction [Atrazine results in increased cellular response to DNA damage stimulus], in Serum (PMID 24863870)
- Curcumin inhibits the reaction [[Cyclosporine results in increased cellular response to DNA damage stimulus] which results in increased abundance of 8-Hydroxy-2'-Deoxyguanosine], in Testis (PMID 32569592)
- Curcumin inhibits the reaction [Doxorubicin results in increased cellular response to DNA damage stimulus], in Heart (PMID 34047412)
- Curcumin inhibits the reaction [sodium arsenite results in increased cellular response to DNA damage stimulus], in Uterus (PMID 31199764)
- Curcumin inhibits the reaction [maleic acid affects cellular response to oxidative stress], in Kidney (PMID 25119790)
- Curcumin inhibits the reaction [Streptozocin results in increased cholesterol biosynthetic process], in Serum (PMID 24760747)
- Curcumin results in decreased cholesterol biosynthetic process, in Hepatocytes, Cell Line (PMID 27208389)
- Curcumin affects cholesterol homeostasis, in Plasma (PMID 18809455)
- Curcumin inhibits the reaction [sodium arsenite affects cholesterol homeostasis], in Plasma (PMID 18809455)
- Curcumin inhibits the reaction [[Lamotrigine affects cholesterol metabolic process] which results in increased abundance of Cholesterol], in Serum (PMID 38050455)
- Curcumin inhibits the reaction [[Tartrazine affects cholesterol metabolic process] which results in increased abundance of Cholesterol], in Serum (PMID 28239801)
- Curcumin inhibits the reaction [[Tartrazine affects cholesterol metabolic process] which results in increased abundance of Cholesterol, LDL], in Serum (PMID 28239801)
- Curcumin inhibits the reaction [[sodium arsenite affects cobalamin metabolic process] which results in decreased abundance of Vitamin B 12], in Serum (PMID 31199764)
- Curcumin inhibits the reaction [AGT protein results in increased collagen fibril organization], in Myocardium (PMID 26648693)
- Curcumin inhibits the reaction [Doxorubicin results in increased collagen fibril organization], in Heart (PMID 34047412)
- Curcumin inhibits the reaction [Thioacetamide results in increased collagen fibril organization], in Liver (PMID 32718261)
- pomegranate fruit rind promotes the reaction [Curcumin inhibits the reaction [Thioacetamide results in increased collagen fibril organization]], in Liver (PMID 32718261)
- Curcumin inhibits the reaction [Colistin results in increased creatine biosynthetic process], in Serum (PMID 30138604)
- Arsenic Trioxide promotes the reaction [Curcumin inhibits the reaction [[Cisplatin affects creatinine metabolic process] which results in decreased abundance of Creatinine]], in Urine (PMID 31612257)
- Arsenic Trioxide promotes the reaction [Curcumin inhibits the reaction [[Cisplatin affects creatinine metabolic process] which results in increased abundance of Creatinine]], in Serum (PMID 31612257)
- Curcumin affects creatinine metabolic process, in Plasma (PMID 18809455)
- [Curcumin analog co-treated with Hydrogels] affects creatinine metabolic process (PMID 27288928)
- [Curcumin analog co-treated with Hydrogels] inhibits the reaction [Aflatoxin B1 affects creatinine metabolic process] (PMID 27288928)
- Curcumin analog inhibits the reaction [Copper Sulfate results in decreased creatinine metabolic process], in Serum (PMID 30431687)
- Curcumin analog inhibits the reaction [[Copper Sulfate results in decreased creatinine metabolic process] which results in increased abundance of Creatinine], in Serum (PMID 30431687)
- Curcumin inhibits the reaction [Cadmium Chloride affects creatinine metabolic process], in Serum (PMID 29421648)
- Curcumin inhibits the reaction [[Cisplatin affects creatinine metabolic process] which results in decreased abundance of Creatinine], in Urine (PMID 31612257)
- Curcumin inhibits the reaction [[Cisplatin affects creatinine metabolic process] which results in increased abundance of Creatinine], in Serum (PMID 31612257)
- Curcumin inhibits the reaction [Copper Sulfate results in decreased creatinine metabolic process], in Serum (PMID 30431687)
- Curcumin inhibits the reaction [[Copper Sulfate results in decreased creatinine metabolic process] which results in increased abundance of Creatinine], in Serum (PMID 30431687)
- Curcumin inhibits the reaction [[decamethrin affects creatinine metabolic process] which results in increased abundance of Creatinine], in Serum (PMID 31454128)
- Curcumin inhibits the reaction [[Fenitrothion affects creatinine metabolic process] which results in increased abundance of Creatinine], in Serum (PMID 34802538)
- Curcumin inhibits the reaction [[Potassium Dichromate affects creatinine metabolic process] which results in increased abundance of Creatinine], in Serum (PMID 32980475)
- Curcumin inhibits the reaction [sodium arsenite affects creatinine metabolic process], in Plasma (PMID 18809455)
- Curcumin inhibits the reaction [[Tartrazine affects creatinine metabolic process] which results in increased abundance of Creatinine], in Serum (PMID 28239801)
- Curcumin promotes the reaction [Arsenic Trioxide inhibits the reaction [[Cisplatin affects creatinine metabolic process] which results in decreased abundance of Creatinine]], in Urine (PMID 31612257)
- Curcumin promotes the reaction [Arsenic Trioxide inhibits the reaction [[Cisplatin affects creatinine metabolic process] which results in increased abundance of Creatinine]], in Serum (PMID 31612257)
- [Sitagliptin Phosphate co-treated with Curcumin] inhibits the reaction [[decamethrin affects creatinine metabolic process] which results in increased abundance of Creatinine], in Serum (PMID 31454128)
- Curcumin inhibits the reaction [[Lipopolysaccharides co-treated with Tobacco Smoke Pollution] results in decreased cytochrome-c oxidase activity], in Muscle, Skeletal, Mitochondria (PMID 28951138)
- Curcumin inhibits the reaction [sodium arsenite results in decreased cytochrome-c oxidase activity], in Brain, Frontal Lobe (PMID 24952339)
- Curcumin inhibits the reaction [sodium arsenite results in decreased cytochrome-c oxidase activity], in Brain, Hippocampus (PMID 24952339)
- Curcumin inhibits the reaction [sodium arsenite results in decreased cytochrome-c oxidase activity], in Corpus Striatum, Mitochondria (PMID 27966075)
- Curcumin analog inhibits the reaction [sodium arsenite results in increased D-alanine:2-oxoglutarate aminotransferase activity], in Liver (PMID 24347089)
- Curcumin inhibits the reaction [sodium arsenite results in increased D-alanine:2-oxoglutarate aminotransferase activity], in Liver (PMID 24347089)
- Curcumin affects detection of oxidative stress, in Brain (PMID 34042043)
- [Curcumin affects detection of oxidative stress] which results in decreased abundance of Glutathione, in Brain (PMID 34042043)
- Curcumin inhibits the reaction [Acrylamide results in increased detection of oxidative stress], in Sciatic Nerve (PMID 25199698)
- Curcumin inhibits the reaction [Acrylamide results in increased detection of oxidative stress], in Brain (PMID 25199698)
- Curcumin inhibits the reaction [aristolochic acid I results in increased detection of oxidative stress], in Kidney (PMID 36037877)
- Curcumin inhibits the reaction [[[Copper Sulfate results in increased abundance of Copper] which results in increased detection of oxidative stress] which results in decreased abundance of Glutathione], in Cerebral Cortex (PMID 34577062)
- Curcumin inhibits the reaction [[[Copper Sulfate results in increased abundance of Copper] which results in increased detection of oxidative stress] which results in increased abundance of Malondialdehyde], in Cerebral Cortex (PMID 34577062)
- Curcumin inhibits the reaction [fenpropathrin results in increased detection of oxidative stress], in Lung (PMID 38369055)
- Curcumin inhibits the reaction [[Lamotrigine results in increased detection of oxidative stress] which results in decreased abundance of Glutathione], in Uterus (PMID 38050455)
- Curcumin inhibits the reaction [[Lamotrigine results in increased detection of oxidative stress] which results in decreased abundance of Glutathione], in Ovary (PMID 38050455)
- Curcumin inhibits the reaction [[Lamotrigine results in increased detection of oxidative stress] which results in increased abundance of Malondialdehyde], in Ovary (PMID 38050455)
- Curcumin inhibits the reaction [[Lamotrigine results in increased detection of oxidative stress] which results in increased abundance of Malondialdehyde], in Uterus (PMID 38050455)
- Curcumin inhibits the reaction [[Rotenone affects detection of oxidative stress] which results in decreased abundance of Glutathione], in Brain (PMID 34042043)
- Curcumin inhibits the reaction [[Rotenone affects detection of oxidative stress] which results in decreased superoxide dismutase activity], in Brain (PMID 34042043)
- Curcumin inhibits the reaction [[Rotenone affects detection of oxidative stress] which results in increased abundance of Malondialdehyde], in Brain (PMID 34042043)
- Curcumin inhibits the reaction [[Rotenone affects detection of oxidative stress] which results in increased abundance of Nitric Oxide], in Brain (PMID 34042043)
- Curcumin inhibits the reaction [Streptozocin results in increased detection of oxidative stress], in Pancreas (PMID 25541178)
- Curcumin inhibits the reaction [[Copper Sulfate results in increased abundance of Copper] which results in increased DNA catabolic process, endonucleolytic], in Cerebral Cortex (PMID 34577062)
